MNXR172417: reaction in the MetaNetX namespace

Reaction: Rheb (MNXM1099894) + GDP (MNXM1103285) = RhebGDP (MNXM1099895)
Not balanced or not checked.

The same reaction in each source database:
- SABIO-RK 14571: RhebGDP = GDP + Rheb
